Curated chemical-gene interactions, Comparative Toxicogenomics Database
Organism: Xenopus laevis

The compound results in decreased expression of mRNA:
- 42SP50.L, ACP6, ACVR2B, ADAD2, ADAM22, ADH4, ADRB1, AEN, AGAP1, AHCY.L, AHR, AIF1L, ANGPT4, ANXA13, APBB1, APOA5, ARSD, ARX.L, ARX.S, ASCC2, ASCL1, ATAD2B, ATG4A.S, ATOH7.S, ATP1B3, BIRC5L.S, BMP2.L, BNIPL, BRCA1, BTBD9, C19ORF44, C1R, C4A, C6.2.L, CAMK1D, CBLN1, CCN3.L, CCNC, CCND2.L, CD302, CDC45, CDCA5.S, CEL, CELF3.L, CENPL, CER1, CFOS-A, CHORDC1, CHST13, CLDN14, CLDN6.S, CLTRN.L, COL2A1, CORO2B, CRHR1.2.S, CRYBB1, CTNNB1.L, CTPS1, CUZD1, CXCR1, CYP26A1, CYP26C1, DCK.2.L, DDX6, DGKE, DKK2, DMRT1.S, DNAAF3, DPH3, DYNLL1.S, EEF1A1O.L, EIF2AK2, EIF2S2, EIF4EBP2, EN2.S, EOMES, EXOG, EXOSC8, FABP2.S, FADS2, FCN3-A, FDPS, FGA, FGF2, FGF3, FKBP6, FOS, FOSL2.L, FOXC1.S, FOXJ1.L, FUCOLECTIN-E.S, FZD5, GATA4.L, GATA4.S, GBX2.2.L, GDPGP1, GEMIN2, GFI1B, GINS3, GJB1, GNAO1.S, GNG13, GP9, GRIK5L.L, GSTP1, GTF2A1.S, GTSF1, H2AC1.S, HAND1, HBD, HBG1, HCST.L, HES1.S, HGS, HK2, HMBS.2.S, HPCA, HSPA5, HSPA8, HSPH1.L, IGF2BP3.L, IGF3, IGHV4-31, IGLV5-48, INKA1.S, INVS.S, IPO5.S, ITGB3, KATNAL2, KCND3, KIF22, KIT.L, KLF4, KRT12.4.L, KRT17, LARP4, LCT.L, LDLR.S, LGALS4.L, LPAR1.L, MACROH2A2.L, MAML1, MANF, MAP3K12.S, MAPK15, MAZ, MCM6.S, MIP, MKNK2, MMP1 (PMID 23550701)
- MMP9.S, MOGAT1.L, MOK, MOS, MPO, MRPL32, MTHFD2, MTX3, MYCBP2, MYCL, NAA38, NAPB, NASP, NCAPH2, NEMP1, NET1, NEUROG2.L, NEUROG2.S, NFYC, NINJ1, NKIRAS1, NKX2-1, NKX2-5.S, NKX6-1, NME6, NOG, NOT.L, NOT.S, NPM3, NPPB, NR2F1, NRBP2, NRSN1, NTMT1, NUCB2, OAZ1, OTX1, PAAF1, PACC1, PAPSS2, PARP11, PDIA6.L, PHLDA2, PIM3, PITX1, POLE2, POU3F2.S, PPCDC, PPP2R5C, PRDM1, PRDM12, PRDM4, PRLR.L, PSMB8, PSME3, PTPRN, RAB8B, RAD51AP1, RARA, RASSF8, RAX.S, RBBP4.L, RBM14, RBM26, RHBG.L, RP1, RRS1, RSPO2, RUNX1T1, S100A10.L, SACM1L, SDC3, SDCBP, SDR42E1, SETD4, SF1, SFXN1, SIX3.L, SLC26A4, SLC30A5, SLC6A1, SLC6A14.2.L, SNRNP40.L, SNRPD1, SOX11.S, SOX17, SOX7, SPDYC.L, SRD5A1, SSB.L, SST, SST.L, STC1, SUMO2.L, SYN2.L, SYT14, TAMALIN.L, TATDN3, TBC1D16, TBX6, TEKT1, TGFA, TIAM1, TM4SF4, TM4SF5, TMED7, TMEM150B.L, TMEM82, TNFRSF12A, TRHD.S, TRH.L, TRHR2, TRMT6, TRMT61A, TSPAN16, TUBGCP2, TYRO3, UBXN10, UGDH.S, UQCC2, UQCRQ, URAD, UTS2R, VAX2.L, VENTX2.L, WDHD1, WNT11B.L, WNT3A, WNT7B, XA-1.L, XRCC1, YBX2.L, ZCCHC17, ZDHHC20, ZFP36L2.2.L, ZFYVE28, ZNF346, ZNF367, ZSWIM4 (PMID 23550701)
- TF, TTR (PMID 17157075)
- LHB (PMID 16330033)

The compound results in increased expression of mRNA:
- ACTB, AHR1A, ANKRD2.L, ANKRD2.S, APCS, APOA4, ARG1, ASB15, ATP1A1.S, B3GNT5.S, BPGM, BTG2, C4A, CALB1.L, CD3G, CD53, CDC42EP2, CEL, CELA2A, CHMP2A, CHRNG, CNDP2.L, CPB1, CPEB1.L, CPO, CPVL, CRYBB2.L, CTSD, DAND5, FADD, FGF9, FN3KRP, FOXF1.L, FZD8.S, GABPB1.S, GBP7, GDF1, GOT1, GZMA, H1-6.L, HAL.2.L, HBP1, HSD11B2, HSD3B1, IDO1, IL13RA2, IMP, INMT, KLF9.L, LOC116411740.L, LRR1, MAX.S, MYL11.S, NAT8B, NR1H4, NR5A2.S, P2RY4, PDHA1.S, PDK4, PGK1, PRKAG3, PSMB1, RCC1.S, REC8, RGCC, RHEBL1, RNFT1, RPS16, RTRAF.S, SIX1, SLC16A3.S, SLC2A3, TECTA.2.S, TMPRSS15, TNNI3, UCP3, UGP2, VPS37B, WARS1.S, WNT10A, ZNF750.L (PMID 23550701)

The compound affects the expression of mRNA:
- ADAM17, APLNR.S, ENPP2, FOXI2.S, GCK, MMP21, NEK6, OMP.S, PTAFR, PTP4A3, RAD51.L, TSKU.S (PMID 23550701)

Interactions in context:
- the compound inhibits the reaction [[6-fluorotestosterone co-treated with Norgestrel] binds to and results in increased activity of AR.L protein] (PMID 33049310)
- the compound binds to and results in increased activity of ESR1.L protein (PMID 33049310)
- the compound binds to and results in increased activity of ESR2.L protein (PMID 33049310)

Effects on cell and tissue processes:
- the compound affects metamorphosis (PMID 23550701)

Compound: Ethinyl Estradiol (MeSH D004997)
